Sucrose Drug Metabolism Action Pathway (SMP0143848, PW145516)

Organism: Homo sapiens
Category: Drug Action

Compounds and other labels in the diagram:
Sucrose